IFNGR2: innate immunity interactions
Curated in InnateDB. Organism: Homo sapiens.

IFNGR2 interacts with ANXA5 (physical association). two hybrid, PMID 16670301; pull down, monocyte, peripheral blood, PMID 16670301; anti bait coimmunoprecipitation, monocyte, peripheral blood, PMID 16670301
IFNGR2 interacts with IFNG (physical association). cross-linking study, PMID 7673114
IFNGR2 interacts with IFNGR1 (physical association). fluorescent resonance energy transfer, fibroblast, kidney, PMID 12438563; fluorescent resonance energy transfer, fibroblast, kidney, PMID 16467876
IFNGR2 physically associates with IFNGR2 (physical association). fluorescent resonance energy transfer, fibroblast, kidney, PMID 12438563; fluorescent resonance energy transfer, fibroblast, kidney, PMID 16467876
IFNGR2 physically interacts with Jak2 (physical interaction). anti tag coimmunoprecipitation, lymphocyte, hybridoma cell line, PMID 9001223